Module: Tetrahydrobiopterin biosynthesis, GTP => BH4
KEGG module M00842
Class: Pathway modules > Metabolism of cofactors and vitamins > Cofactor and vitamin metabolism

Reaction steps:
1. GTP => Formamidopyrimidine nucleoside triphosphate. GTP + H2O <=> Formamidopyrimidine nucleoside triphosphate (R00428, EC 3.5.4.16); catalysed by GTP cyclohydrolase IA (GCH1, folE, K01495). Genes: human GCH1; budding yeast FOL2; Arabidopsis AT3G07270; E. coli folE.
2. Formamidopyrimidine nucleoside triphosphate => 2,5-Diaminopyrimidine nucleoside triphosphate. Formamidopyrimidine nucleoside triphosphate + H2O <=> 2,5-Diaminopyrimidine nucleoside triphosphate + Formate (R05046, EC 3.5.4.16); catalysed by GTP cyclohydrolase IA (GCH1, folE, K01495). Genes: human GCH1; budding yeast FOL2; Arabidopsis AT3G07270; E. coli folE.
3. 2,5-Diaminopyrimidine nucleoside triphosphate => 2,5-Diamino-6-(5'-triphosphoryl-3',4'-trihydroxy-2'-oxopentyl)-amino-4-oxopyrimidine. 2,5-Diaminopyrimidine nucleoside triphosphate <=> 2,5-Diamino-6-(5'-triphosphoryl-3',4'-trihydroxy-2'-oxopentyl)-amino-4-oxopyrimidine (R05048, EC 3.5.4.16); catalysed by GTP cyclohydrolase IA (GCH1, folE, K01495). Genes: human GCH1; budding yeast FOL2; Arabidopsis AT3G07270; E. coli folE.
4. 2,5-Diamino-6-(5'-triphosphoryl-3',4'-trihydroxy-2'-oxopentyl)-amino-4-oxopyrimidine => 7,8-Dihydroneopterin 3'-triphosphate. 7,8-Dihydroneopterin 3'-triphosphate + H2O <=> 2,5-Diamino-6-(5'-triphosphoryl-3',4'-trihydroxy-2'-oxopentyl)-amino-4-oxopyrimidine (R04639, EC 3.5.4.16); catalysed by GTP cyclohydrolase IA (GCH1, folE, K01495). Genes: human GCH1; budding yeast FOL2; Arabidopsis AT3G07270; E. coli folE.
5. 7,8-Dihydroneopterin 3'-triphosphate => 6-Pyruvoyltetrahydropterin. 7,8-Dihydroneopterin 3'-triphosphate <=> 6-Pyruvoyltetrahydropterin + Triphosphate (R04286, EC 4.2.3.12); catalysed by 6-pyruvoyltetrahydropterin/6-carboxytetrahydropterin synthase (queD, ptpS, K01737). Genes: human PTS; E. coli queD.
6. 6-Pyruvoyltetrahydropterin => Tetrahydrobiopterin. Tetrahydrobiopterin + 2 NADP+ <=> 6-Pyruvoyltetrahydropterin + 2 NADPH + 2 H+ (R08208, EC 1.1.1.153); catalysed by sepiapterin reductase (SPR, K00072). Genes: human SPR.

Required orthologs, block by block:
1. GTP cyclohydrolase IA (GCH1, folE, K01495)
2. 6-pyruvoyltetrahydropterin/6-carboxytetrahydropterin synthase (queD, ptpS, K01737)
3. sepiapterin reductase (SPR, K00072)

Logical definition:
K01495 K01737 K00072

Organisms with the complete set:
* 736 genomes: Animals 732, Protists 4
* Including Homo sapiens (human), Mus musculus (house mouse), Drosophila melanogaster (fruit fly)

Pathways:
* Folate biosynthesis (map00790)
* Metabolic pathways (map01100)
* Biosynthesis of cofactors (map01240)

References:
* Thony B et al. Tetrahydrobiopterin biosynthesis, regeneration and functions. Biochem J 347 Pt 1:1-16 (2000) doi:10.1042/bj3470001
